Protein lipoylation via endogenous pathway in Paraburkholderia xenovorans (strain LB400)

Class: Protein modification

Sub-pathway: protein N(6)-(lipoyl)lysine from octanoyl-[acyl-carrier-protein]
Step 1 of 2: Octanoyltransferase, gene lipB (Bxeno_A0249), UniProt Q146F2, EC 2.3.1.181
  octanoyl-[ACP] + L-lysyl-[protein] = N(6)-octanoyl-L-lysyl-[protein] + holo-[ACP] + H(+) [RHEA:17665]
  Location: Cytoplasm
  Evidence for the pathway: by sequence model
